Resveratrol (part 19 of 38)
Homo sapiens, Comparative Toxicogenomics Database, MeSH D000077185

- [Plant Extracts co-treated with Resveratrol] results in decreased expression of MIR124-3 mRNA (PMID 23557933)
- Resveratrol inhibits the reaction [Hydrogen Peroxide results in decreased expression of MIR126 mRNA] (PMID 24107596)
- [Plant Extracts co-treated with Resveratrol] results in decreased expression of MIR129-1 mRNA (PMID 23557933)
- [Plant Extracts co-treated with Resveratrol] results in decreased expression of MIR134 mRNA (PMID 23557933)
- [Plant Extracts co-treated with Resveratrol] results in decreased expression of MIR136 mRNA (PMID 23557933)
- MIR137 mRNA affects the reaction [Resveratrol results in increased expression of NGFR mRNA] (PMID 25505154)
- Resveratrol analog inhibits the reaction [[ferrous sulfate co-treated with aluminum sulfate] results in increased expression of MIR146A mRNA] (PMID 22099153)
- [Plant Extracts co-treated with Resveratrol] results in decreased expression of MIR149 mRNA (PMID 23557933)
- [Plant Extracts co-treated with Resveratrol] results in decreased expression of MIR155HG mRNA (PMID 23557933)
- [Plant Extracts co-treated with Resveratrol] results in increased expression of MIR181B1 mRNA (PMID 23557933)
- [Plant Extracts co-treated with Resveratrol] results in decreased expression of MIR185 mRNA (PMID 23557933)
- [Plant Extracts co-treated with Resveratrol] results in increased expression of MIR186 mRNA (PMID 23557933)
- [Plant Extracts co-treated with Resveratrol] results in decreased expression of MIR187 mRNA (PMID 23557933)
- [Plant Extracts co-treated with Resveratrol] results in decreased expression of MIR188 mRNA (PMID 23557933)
- [Plant Extracts co-treated with Resveratrol] results in decreased expression of MIR1915HG mRNA (PMID 23557933)
- [Plant Extracts co-treated with Resveratrol] results in decreased expression of MIR196A1 mRNA (PMID 23557933)
- [Plant Extracts co-treated with Resveratrol] results in decreased expression of MIR208A mRNA (PMID 23557933)
- MIR21 mRNA affects the susceptibility to Resveratrol (PMID 23272133)
- [Plant Extracts co-treated with Resveratrol] results in increased expression of MIR21 mRNA (PMID 23557933)
- [Plant Extracts co-treated with Resveratrol] results in decreased expression of MIR210 mRNA (PMID 23557933)
- [Plant Extracts co-treated with Resveratrol] results in decreased expression of MIR211 mRNA (PMID 23557933)
- [Plant Extracts co-treated with Resveratrol] results in decreased expression of MIR212 mRNA (PMID 23557933)
- [Plant Extracts co-treated with Resveratrol] results in decreased expression of MIR214 mRNA (PMID 23557933)
- [Plant Extracts co-treated with Resveratrol] results in decreased expression of MIR25 mRNA (PMID 23557933)
- [Resveratrol co-treated with Quercetin] results in decreased expression of MIR27A mRNA (PMID 23530649)
- [Plant Extracts co-treated with Resveratrol] results in decreased expression of MIR296 mRNA (PMID 23557933)
- [Plant Extracts co-treated with Resveratrol] results in increased expression of MIR296 mRNA (PMID 23557933)
- [Plant Extracts co-treated with Resveratrol] results in decreased expression of MIR30C2 mRNA (PMID 23557933)
- [Plant Extracts co-treated with Resveratrol] results in increased expression of MIR30C2 mRNA (PMID 23557933)
- Resveratrol inhibits the reaction [Glucose results in increased expression of MIR3175 mRNA] (PMID 38156429)
- Resveratrol inhibits the reaction [Glucose results in decreased expression of MIR3185 mRNA] (PMID 38156429)
- [Plant Extracts co-treated with Resveratrol] results in decreased expression of MIR323 mRNA (PMID 23557933)
- MIR328 mRNA affects the reaction [Resveratrol results in decreased expression of MMP2 protein] (PMID 25605016)
- Resveratrol promotes the reaction [SB 203580 results in increased expression of MIR328 mRNA] (PMID 25605016)
- [Plant Extracts co-treated with Resveratrol] results in decreased expression of MIR331 mRNA (PMID 23557933)
- [Plant Extracts co-treated with Resveratrol] results in decreased expression of MIR339 mRNA (PMID 23557933)
- [Plant Extracts co-treated with Resveratrol] results in decreased expression of MIR34A mRNA (PMID 23557933)
- [Plant Extracts co-treated with Resveratrol] results in decreased expression of MIR34B mRNA (PMID 23557933)
- Resveratrol inhibits the reaction [Glucose results in increased expression of MIR3613 mRNA] (PMID 38156429)
- Resveratrol inhibits the reaction [Glucose results in increased expression of MIR378H mRNA] (PMID 38156429)
- [Lipopolysaccharides co-treated with Resveratrol] results in decreased expression of MIR3911 mRNA (PMID 26667767)
- [Lipopolysaccharides co-treated with Resveratrol] results in decreased expression of MIR3916 mRNA (PMID 26667767)
- Resveratrol inhibits the reaction [Glucose results in increased expression of MIR4433A mRNA] (PMID 38156429)
- MIR4435-2HG mRNA results in increased susceptibility to Resveratrol (PMID 25888808)
- Resveratrol inhibits the reaction [Glucose results in decreased expression of MIR4505 mRNA] (PMID 38156429)
- Resveratrol inhibits the reaction [Glucose results in decreased expression of MIR4674 mRNA] (PMID 38156429)
- Resveratrol inhibits the reaction [Glucose results in decreased expression of MIR4689 mRNA] (PMID 38156429)
- Resveratrol inhibits the reaction [Glucose results in decreased expression of MIR4707 mRNA] (PMID 38156429)
- Resveratrol inhibits the reaction [Glucose results in decreased expression of MIR4741 mRNA] (PMID 38156429)
- [Plant Extracts co-treated with Resveratrol] results in decreased expression of MIR494 mRNA (PMID 23557933)
- [Plant Extracts co-treated with Resveratrol] results in decreased expression of MIR503HG mRNA (PMID 23557933)
- Resveratrol inhibits the reaction [Glucose results in decreased expression of MIR5189 mRNA] (PMID 38156429)
- [Lipopolysaccharides co-treated with Resveratrol] results in decreased expression of MIR548V mRNA (PMID 26667767)
- [Lipopolysaccharides co-treated with Resveratrol] results in decreased expression of MIR622 mRNA (PMID 26667767)
- [Plant Extracts co-treated with Resveratrol] results in increased expression of MIR663A mRNA (PMID 23557933)
- Resveratrol inhibits the reaction [Glucose results in increased expression of MIR664B mRNA] (PMID 38156429)
- Resveratrol inhibits the reaction [Glucose results in decreased expression of MIR6789 mRNA] (PMID 38156429)
- Resveratrol inhibits the reaction [Glucose results in decreased expression of MIR6850 mRNA] (PMID 38156429)
- Resveratrol inhibits the reaction [Glucose results in increased expression of MIR7110 mRNA] (PMID 38156429)
- [Plant Extracts co-treated with Resveratrol] results in decreased expression of MIR7-3 mRNA (PMID 23557933)
- [Plant Extracts co-treated with Resveratrol] results in decreased expression of MIR7-3HG mRNA (PMID 23557933)
- [Plant Extracts co-treated with Resveratrol] results in decreased expression of MIR9-1 mRNA (PMID 23557933)
- [Plant Extracts co-treated with Resveratrol] results in decreased expression of MIR93 mRNA (PMID 23557933)
- Resveratrol inhibits the reaction [Resveratrol results in increased expression of MIR93 mRNA] (PMID 24894866)
- [Plant Extracts co-treated with Resveratrol] results in decreased expression of MIR99B mRNA (PMID 23557933)
- [Plant Extracts co-treated with Resveratrol] results in increased expression of MIS12 mRNA (PMID 23557933)
- [Coumestrol co-treated with Resveratrol] results in increased expression of MIS18BP1 mRNA (PMID 19167446)
- [Plant Extracts co-treated with Resveratrol] results in increased expression of MIS18BP1 mRNA (PMID 23557933)
- [Plant Extracts co-treated with Resveratrol] results in decreased expression of MISP mRNA (PMID 23557933)
- [Coumestrol co-treated with Resveratrol] results in increased expression of MKI67 mRNA (PMID 19167446)
- Resveratrol results in decreased expression of and affects the localization of MKI67 protein (PMID 26959057)
- SIRT1 protein affects the reaction [Resveratrol results in decreased expression of MKI67 protein] (PMID 26959057)
- [Plant Extracts co-treated with Resveratrol] results in increased expression of MKKS mRNA (PMID 23557933)
- [Plant Extracts co-treated with Resveratrol] results in increased expression of MKLN1 mRNA (PMID 23557933)
- [Plant Extracts co-treated with Resveratrol] results in decreased expression of MKNK2 mRNA (PMID 23557933)
- [Plant Extracts co-treated with Resveratrol] results in increased expression of MKS1 mRNA (PMID 23557933)
- [Plant Extracts co-treated with Resveratrol] results in decreased expression of MLLT1 mRNA (PMID 23557933)
- [Plant Extracts co-treated with Resveratrol] results in decreased expression of MLLT6 mRNA (PMID 23557933)
- [Plant Extracts co-treated with Resveratrol] results in decreased expression of MLPH mRNA (PMID 23557933)
- [Plant Extracts co-treated with Resveratrol] results in increased expression of MMADHC mRNA (PMID 23557933)
- Resveratrol inhibits the reaction [TNF protein results in increased expression of MMP1 mRNA] (PMID 23257246, 33515544)
- SIRT1 mutant form inhibits the reaction [Resveratrol inhibits the reaction [TNF protein results in increased expression of MMP1 mRNA]] (PMID 23257246)
- [Plant Extracts co-treated with Resveratrol] results in decreased expression of MMP10 mRNA (PMID 23557933)
- [Plant Extracts co-treated with Resveratrol] results in decreased expression of MMP11 mRNA (PMID 23557933)
- Resveratrol inhibits the reaction [TNF protein results in increased expression of MMP13 mRNA] (PMID 21211511, 23257246)
- Resveratrol inhibits the reaction [TNF protein results in increased expression of MMP13 protein] (PMID 21211511)
- SIRT1 mutant form inhibits the reaction [Resveratrol inhibits the reaction [TNF protein results in increased expression of MMP13 mRNA]] (PMID 23257246)
- [Plant Extracts co-treated with Resveratrol] results in decreased expression of MMP14 mRNA (PMID 23557933)
- [Coumestrol co-treated with Resveratrol] results in decreased expression of MMP16 mRNA (PMID 19167446)
- [Plant Extracts co-treated with Resveratrol] results in decreased expression of MMP16 mRNA (PMID 23557933)
- pyrazolanthrone inhibits the reaction [Resveratrol results in decreased expression of MMP2] (PMID 24841706)
- pyrazolanthrone promotes the reaction [Resveratrol results in decreased expression of and results in decreased activity of MMP2 protein] (PMID 25605016)
- Resveratrol affects the activity of and affects the secretion of MMP2 protein (PMID 24001813)
- Resveratrol inhibits the reaction [7-ketocholesterol results in increased expression of MMP2 protein] (PMID 24895526)
- Resveratrol inhibits the reaction [Lipopolysaccharides results in increased expression of and results in increased activity of MMP2 protein] (PMID 26497626)
- Resveratrol inhibits the reaction [TGFB1 protein results in increased expression of MMP2 mRNA] (PMID 23992306)
- Resveratrol inhibits the reaction [TGFB1 protein results in increased expression of MMP2 protein] (PMID 23992306, 25884904)
- Resveratrol inhibits the reaction [TNF protein results in increased activity of MMP2 protein] (PMID 23257246)
- Resveratrol results in decreased expression of and results in decreased activity of MMP2 protein (PMID 17049120, 18674879, 25605016)
- SB 203580 promotes the reaction [Resveratrol results in decreased expression of and results in decreased activity of MMP2 protein] (PMID 25605016)
- SB 203580 promotes the reaction [Resveratrol results in decreased expression of MMP2] (PMID 24841706)
- [Plant Extracts co-treated with Resveratrol] results in decreased expression of MMP23B mRNA (PMID 23557933)
- Resveratrol inhibits the reaction [TNF protein results in increased expression of MMP3 mRNA] (PMID 23257246, 33515544)
- Resveratrol inhibits the reaction [Lithium Chloride results in increased expression of MMP7 protein] (PMID 24244343)
- Resveratrol inhibits the reaction [Oxygen deficiency results in increased expression of MMP7 mRNA] (PMID 23452621)
- 2-(4-morpholinyl)-8-phenyl-4H-1-benzopyran-4-one promotes the reaction [Resveratrol results in increased expression of and results in increased activity of MMP9 protein] (PMID 23229870)
- 2-chloro-5-nitrobenzanilide inhibits the reaction [Resveratrol affects the expression of MMP9 protein] (PMID 17007354)
- 2-chloro-5-nitrobenzanilide inhibits the reaction [Resveratrol inhibits the reaction [Tetradecanoylphorbol Acetate results in increased activity of MMP9 protein]] (PMID 17055343)
- 3-methyladenine inhibits the reaction [Resveratrol inhibits the reaction [TNF protein results in increased expression of MMP9 protein]] (PMID 24145604)
- 6-chloro-2,3,4,9-tetrahydro-1H-carbazole-1-carboxamide inhibits the reaction [Resveratrol inhibits the reaction [TNF protein results in increased expression of MMP9 protein]] (PMID 24145604)
- Chloroquine inhibits the reaction [Resveratrol inhibits the reaction [TNF protein results in increased expression of MMP9 protein]] (PMID 24145604)
- Gefitinib promotes the reaction [Resveratrol inhibits the reaction [lysophosphatidic acid results in increased expression of MMP9 mRNA]] (PMID 23127547)
- [Glucose co-treated with Resveratrol] results in decreased expression of MMP9 mRNA (PMID 24064760)
- Niacinamide inhibits the reaction [Resveratrol inhibits the reaction [TNF protein results in increased expression of MMP9 protein]] (PMID 24145604)
- pyrazolanthrone inhibits the reaction [Resveratrol results in decreased expression of MMP9] (PMID 24841706)
- Resveratrol inhibits the reaction [2,2'-Dipyridyl results in increased activity of MMP9 protein] (PMID 18674879)
- Resveratrol inhibits the reaction [7-ketocholesterol results in increased expression of MMP9 protein] (PMID 24895526)
- Resveratrol inhibits the reaction [FSL-1 lipoprotein, synthetic results in increased expression of MMP9 mRNA] (PMID 25200491)
- Resveratrol inhibits the reaction [FSL-1 lipoprotein, synthetic results in increased secretion of MMP9 protein] (PMID 25200491)
- Resveratrol inhibits the reaction [Lipopolysaccharides results in increased expression of MMP9 protein] (PMID 26497626)
- Resveratrol inhibits the reaction [lysophosphatidic acid results in increased expression of MMP9 mRNA] (PMID 23127547)
- Resveratrol inhibits the reaction [Niacinamide results in increased expression of MMP9 protein] (PMID 24962570)
- Resveratrol inhibits the reaction [NRG1 protein alternative form results in increased expression of MMP9 protein] (PMID 17651959)
- Resveratrol inhibits the reaction [Oxygen deficiency results in increased expression of MMP9 mRNA] (PMID 18674879)
- Resveratrol inhibits the reaction [Temozolomide results in decreased expression of MMP9 protein] (PMID 22530672)
- Resveratrol inhibits the reaction [Tetrachlorodibenzodioxin results in increased activity of MMP9 protein] (PMID 19371443)
- Resveratrol inhibits the reaction [Tetrachlorodibenzodioxin results in increased expression of MMP9 mRNA] (PMID 19371443)
- Resveratrol inhibits the reaction [Tetradecanoylphorbol Acetate results in increased activity of MMP9 protein] (PMID 17055343)
- Resveratrol inhibits the reaction [Tetradecanoylphorbol Acetate results in increased expression of MMP9 mRNA] (PMID 22523472, 22595400, 22696189)
- Resveratrol inhibits the reaction [Tetradecanoylphorbol Acetate results in increased expression of MMP9 protein] (PMID 22696189)
- Resveratrol inhibits the reaction [Tetradecanoylphorbol Acetate results in increased secretion of MMP9 protein] (PMID 22523472, 22595400)
- Resveratrol inhibits the reaction [TGFB1 protein results in increased expression of MMP9 mRNA] (PMID 23992306)
- Resveratrol inhibits the reaction [TGFB1 protein results in increased expression of MMP9 protein] (PMID 23992306, 25884904)
- Resveratrol inhibits the reaction [TNF protein results in increased activity of MMP9 protein] (PMID 23257246)
- Resveratrol inhibits the reaction [TNF protein results in increased expression of and results in increased activity of MMP9 protein] (PMID 16317118)
- Resveratrol inhibits the reaction [TNF protein results in increased expression of MMP9 mRNA] (PMID 16317118)
- Resveratrol inhibits the reaction [TNF protein results in increased expression of MMP9 protein] (PMID 24145604)
- Resveratrol promotes the reaction [Gefitinib inhibits the reaction [lysophosphatidic acid results in increased expression of MMP9 mRNA]] (PMID 23127547)
- Resveratrol results in decreased expression of and results in decreased activity of MMP9 protein (PMID 14627504, 17049120, 18674879)
- Resveratrol results in increased expression of and results in increased activity of MMP9 protein (PMID 23229870)
- [Resveratrol results in increased expression of SIRT1] which results in decreased expression of MMP9 (PMID 21238464)
- SB 203580 promotes the reaction [Resveratrol results in decreased expression of MMP9] (PMID 24841706)
- SB 203580 promotes the reaction [Resveratrol results in increased expression of and results in increased activity of MMP9 protein] (PMID 23229870)
- SIRT1 protein affects the reaction [Resveratrol inhibits the reaction [TNF protein results in increased expression of MMP9 protein]] (PMID 24145604)
- SIRT1 protein affects the reaction [Resveratrol results in decreased expression of MMP9 protein] (PMID 26959057)
- [Plant Extracts co-treated with Resveratrol] results in increased expression of MMUT mRNA (PMID 23557933)
- [Plant Extracts co-treated with Resveratrol] results in decreased expression of MNX1 mRNA (PMID 23557933)
- [Plant Extracts co-treated with Resveratrol] results in decreased expression of MOGAT3 mRNA (PMID 23557933)
- [Plant Extracts co-treated with Resveratrol] results in increased expression of MON2 mRNA (PMID 23557933)
- [Plant Extracts co-treated with Resveratrol] results in increased expression of MORC3 mRNA (PMID 23557933)
- [Plant Extracts co-treated with Resveratrol] results in increased expression of MORF4L2 mRNA (PMID 23557933)
- [Plant Extracts co-treated with Resveratrol] results in increased expression of MORN2 mRNA (PMID 23557933)
- [Plant Extracts co-treated with Resveratrol] results in decreased expression of MOS mRNA (PMID 23557933)
- [Plant Extracts co-treated with Resveratrol] results in decreased expression of MOSPD3 mRNA (PMID 23557933)
- [Plant Extracts co-treated with Resveratrol] results in increased expression of MPC1 mRNA (PMID 23557933)
- [Plant Extracts co-treated with Resveratrol] results in increased expression of MPHOSPH8 mRNA (PMID 23557933)
- [Coumestrol co-treated with Resveratrol] results in increased expression of MPHOSPH9 mRNA (PMID 19167446)
- [Plant Extracts co-treated with Resveratrol] results in increased expression of MPHOSPH9 mRNA (PMID 23557933)
- Resveratrol inhibits the reaction [MPO protein results in increased expression of NOS2 mRNA] (PMID 23593274)
- Resveratrol inhibits the reaction [MPO protein results in increased expression of PTGS2 mRNA] (PMID 23593274)
- Resveratrol inhibits the reaction [MPO protein results in increased expression of TNF mRNA] (PMID 23593274)
- [Plant Extracts co-treated with Resveratrol] results in increased expression of MPP7 mRNA (PMID 23557933)
- [Coumestrol co-treated with Resveratrol] results in increased expression of MPPED2 mRNA (PMID 19167446)
- [Plant Extracts co-treated with Resveratrol] results in decreased expression of MPZ mRNA (PMID 23557933)
- [Lipopolysaccharides co-treated with Resveratrol] results in decreased expression of MPZL2 mRNA (PMID 26667767)
- [Plant Extracts co-treated with Resveratrol] results in decreased expression of MRAP mRNA (PMID 23557933)
- [Plant Extracts co-treated with Resveratrol] results in decreased expression of MRAP2 mRNA (PMID 23557933)
- [Coumestrol co-treated with Resveratrol] results in increased expression of MRE11 mRNA (PMID 19167446)
- [Plant Extracts co-treated with Resveratrol] results in increased expression of MRE11 mRNA (PMID 23557933)
- Resveratrol results in decreased expression of [MRE11 protein binds to NBN protein binds to RAD50 protein] (PMID 22644231)
- [Plant Extracts co-treated with Resveratrol] results in decreased expression of MRGPRF mRNA (PMID 23557933)
- [Plant Extracts co-treated with Resveratrol] results in decreased expression of MRGPRX1 mRNA (PMID 23557933)
- [Plant Extracts co-treated with Resveratrol] results in decreased expression of MRGPRX4 mRNA (PMID 23557933)
- [Plant Extracts co-treated with Resveratrol] results in increased expression of MRNIP mRNA (PMID 23557933)
- [Plant Extracts co-treated with Resveratrol] results in decreased expression of MROH5 mRNA (PMID 23557933)
- [Plant Extracts co-treated with Resveratrol] results in decreased expression of MROH6 mRNA (PMID 23557933)
- [Plant Extracts co-treated with Resveratrol] results in decreased expression of MROH7 mRNA (PMID 23557933)
- [Plant Extracts co-treated with Resveratrol] results in increased expression of MRPL15 mRNA (PMID 23557933)
- [Plant Extracts co-treated with Resveratrol] results in increased expression of MRPL16 mRNA (PMID 23557933)
- [Plant Extracts co-treated with Resveratrol] results in increased expression of MRPL17 mRNA (PMID 23557933)
- [Plant Extracts co-treated with Resveratrol] results in increased expression of MRPL20 mRNA (PMID 23557933)
- [Plant Extracts co-treated with Resveratrol] results in increased expression of MRPL22 mRNA (PMID 23557933)
- [Plant Extracts co-treated with Resveratrol] results in increased expression of MRPL3 mRNA (PMID 23557933)
- [Plant Extracts co-treated with Resveratrol] results in increased expression of MRPL32 mRNA (PMID 23557933)
- [Plant Extracts co-treated with Resveratrol] results in increased expression of MRPL33 mRNA (PMID 23557933)
- [Plant Extracts co-treated with Resveratrol] results in increased expression of MRPL46 mRNA (PMID 23557933)
- [Plant Extracts co-treated with Resveratrol] results in decreased expression of MRPL47 mRNA (PMID 23557933)
- [Plant Extracts co-treated with Resveratrol] results in increased expression of MRPL47 mRNA (PMID 23557933)
- [Plant Extracts co-treated with Resveratrol] results in increased expression of MRPL49 mRNA (PMID 23557933)
- [Plant Extracts co-treated with Resveratrol] results in increased expression of MRPL57 mRNA (PMID 23557933)
- [Plant Extracts co-treated with Resveratrol] results in increased expression of MRPS14 mRNA (PMID 23557933)
- [Plant Extracts co-treated with Resveratrol] results in decreased expression of MRPS2 mRNA (PMID 23557933)
- [Plant Extracts co-treated with Resveratrol] results in decreased expression of MRPS22 mRNA (PMID 23557933)
- [Plant Extracts co-treated with Resveratrol] results in increased expression of MRPS23 mRNA (PMID 23557933)
- [Plant Extracts co-treated with Resveratrol] results in increased expression of MRPS25 mRNA (PMID 23557933)
- [Plant Extracts co-treated with Resveratrol] results in increased expression of MRPS27 mRNA (PMID 23557933)
- [Plant Extracts co-treated with Resveratrol] results in increased expression of MRPS33 mRNA (PMID 23557933)
- [Coumestrol co-treated with Resveratrol] results in increased expression of MRPS6 mRNA (PMID 19167446)
- [Plant Extracts co-treated with Resveratrol] results in increased expression of MRPS9 mRNA (PMID 23557933)
- [Plant Extracts co-treated with Resveratrol] results in decreased expression of MRTFA mRNA (PMID 23557933)
- [Plant Extracts co-treated with Resveratrol] results in increased expression of MRTO4 mRNA (PMID 23557933)
- [Plant Extracts co-treated with Resveratrol] results in decreased expression of MS4A10 mRNA (PMID 23557933)
- [Plant Extracts co-treated with Resveratrol] results in increased expression of MSANTD2 mRNA (PMID 23557933)
- [Plant Extracts co-treated with Resveratrol] results in increased expression of MSH3 mRNA (PMID 23557933)
- [Coumestrol co-treated with Resveratrol] results in increased expression of MSH6 mRNA (PMID 19167446)
- [Plant Extracts co-treated with Resveratrol] results in increased expression of MSH6 mRNA (PMID 23557933)
- [Plant Extracts co-treated with Resveratrol] results in decreased expression of MSL1 mRNA (PMID 23557933)
- [Plant Extracts co-treated with Resveratrol] results in increased expression of MSL3L2 mRNA (PMID 23557933)
- Resveratrol inhibits the reaction [FSL-1 lipoprotein, synthetic results in increased expression of MSR1 mRNA] (PMID 17938187)
- [Resveratrol results in decreased expression of MSR1 protein] which results in decreased uptake of Cholesterol (PMID 20372816)
- Niacinamide inhibits the reaction [Resveratrol results in increased expression of MSRA protein] (PMID 23022493)
- SIRT1 protein affects the reaction [Resveratrol results in increased expression of MSRA protein] (PMID 23022493)
- [Plant Extracts co-treated with Resveratrol] results in decreased expression of MT1IP mRNA (PMID 23557933)
- [Lipopolysaccharides co-treated with Resveratrol] results in increased expression of MT1X mRNA (PMID 26667767)
- [Plant Extracts co-treated with Resveratrol] results in decreased expression of MT3 mRNA (PMID 23557933)
- MTA1 protein inhibits the reaction [Resveratrol results in increased acetylation of TP53 protein] (PMID 19810103)
- [Plant Extracts co-treated with Resveratrol] results in increased expression of MTCP1 mRNA (PMID 23557933)
- [Plant Extracts co-treated with Resveratrol] results in increased expression of MTERF2 mRNA (PMID 23557933)
- [Plant Extracts co-treated with Resveratrol] results in increased expression of MTERF3 mRNA (PMID 23557933)
- [Plant Extracts co-treated with Resveratrol] results in increased expression of MTF2 mRNA (PMID 23557933)
- [Coumestrol co-treated with Resveratrol] results in increased expression of MTFP1 mRNA (PMID 19167446)
- [Plant Extracts co-treated with Resveratrol] results in decreased expression of MTFR1L mRNA (PMID 23557933)
- [Plant Extracts co-treated with Resveratrol] results in increased expression of MTFR1L mRNA (PMID 23557933)
- [Coumestrol co-treated with Resveratrol] results in increased expression of MTFR2 mRNA (PMID 19167446)
- [Coumestrol co-treated with Resveratrol] results in increased expression of MTHFD1 mRNA (PMID 19167446)
- [Plant Extracts co-treated with Resveratrol] results in increased expression of MTHFD1 mRNA (PMID 23557933)
- [Plant Extracts co-treated with Resveratrol] results in increased expression of MTM1 mRNA (PMID 23557933)
- [Plant Extracts co-treated with Resveratrol] results in increased expression of MTMR6 mRNA (PMID 23557933)
- [Plant Extracts co-treated with Resveratrol] results in increased expression of MTO1 mRNA (PMID 23557933)
- dorsomorphin inhibits the reaction [Resveratrol results in decreased phosphorylation of MTOR protein] (PMID 19928762)
- Niacinamide inhibits the reaction [Resveratrol results in decreased phosphorylation of MTOR protein] (PMID 19928762)
- PRKAA1 protein promotes the reaction [Resveratrol results in decreased phosphorylation of and results in decreased activity of MTOR protein] (PMID 19928762)
- PTEN protein promotes the reaction [Resveratrol results in decreased phosphorylation of MTOR protein] (PMID 21168265)
- Resveratrol promotes the reaction [Erlotinib Hydrochloride results in decreased phosphorylation of MTOR protein] (PMID 25895606)
- Resveratrol promotes the reaction [Temozolomide results in decreased phosphorylation of MTOR protein] (PMID 22530672)
- [Resveratrol results in decreased activity of MTOR protein] which results in decreased expression of PKM mRNA (PMID 22574221)
- [Resveratrol results in decreased activity of MTOR protein] which results in decreased expression of PKM protein (PMID 22574221)
- [Resveratrol results in decreased activity of MTOR protein] which results in decreased phosphorylation of RPS6KB1 protein (PMID 22574221)
- Resveratrol results in decreased phosphorylation of and results in decreased activity of MTOR protein (PMID 19928762)
- Resveratrol results in decreased phosphorylation of and results in increased expression of MTOR protein (PMID 23363784)
- [Resveratrol results in increased activity of SIRT1 protein] which results in decreased activity of MTOR protein (PMID 20169165)
- [[Resveratrol results in increased activity of SIRT1 protein] which results in decreased activity of MTOR protein] which results in decreased phosphorylation of RPS6 protein (PMID 20169165)
- TSC2 protein promotes the reaction [[[Resveratrol results in increased activity of SIRT1 protein] which results in decreased activity of MTOR protein] which results in decreased phosphorylation of RPS6 protein] (PMID 20169165)
- [Plant Extracts co-treated with Resveratrol] results in increased expression of MTPAP mRNA (PMID 23557933)
- [Plant Extracts co-treated with Resveratrol] results in increased expression of MTREX mRNA (PMID 23557933)
- [Plant Extracts co-treated with Resveratrol] results in increased expression of MTRF1L mRNA (PMID 23557933)
- [Lipopolysaccharides co-treated with Resveratrol] results in decreased expression of MTUS1 mRNA (PMID 26667767)
- [Plant Extracts co-treated with Resveratrol] results in increased expression of MTX3 mRNA (PMID 23557933)
- [Plant Extracts co-treated with Resveratrol] results in decreased expression of MUC1 mRNA (PMID 23557933)
- [Plant Extracts co-treated with Resveratrol] results in decreased expression of MUC12 mRNA (PMID 23557933)
- [Plant Extracts co-treated with Resveratrol] results in decreased expression of MUC16 mRNA (PMID 23557933)
- [Plant Extracts co-treated with Resveratrol] results in decreased expression of MUC21 mRNA (PMID 23557933)
- Resveratrol inhibits the reaction [Benzo(a)pyrene results in increased expression of MUC5AC mRNA] (PMID 20709182, 33421718)
- Resveratrol inhibits the reaction [Benzo(a)pyrene results in increased expression of MUC5AC protein] (PMID 33421718)
- Resveratrol inhibits the reaction [Hydrogen Peroxide results in increased expression of MUC5AC mRNA] (PMID 33421718)
- [Plant Extracts co-treated with Resveratrol] results in decreased expression of MUC6 mRNA (PMID 23557933)
- [Plant Extracts co-treated with Resveratrol] results in decreased expression of MUCL1 mRNA (PMID 23557933)
